Drug: Cadralazine (JP19/INN)
KEGG drug D01804
Also called: Cadral (TN)

Properties
- Formula: C12H21N5O3
- Exact mass: 283.1644
- Mol weight: 283.33

Efficacy
- Antihypertensive

Class
- Cardiovascular agent
- DG02046  Hydrazinophthalazine derivative

Classification
- Anatomical Therapeutic Chemical (ATC) classification > C CARDIOVASCULAR SYSTEM > C02 ANTIHYPERTENSIVES > C02D ARTERIOLAR SMOOTH MUSCLE, AGENTS ACTING ON > C02DB Hydrazinophthalazine derivatives > C02DB04 Cadralazine
- Drug groups > Cardiovascular agent > DG02046  Hydrazinophthalazine derivative
- Drugs listed in the Japanese Pharmacopoeia > Chemicals

Comment
- Hydrazinophthalazine derivative
- ATC code: C02DB04

Cross-references
- CAS: 64241-34-5
- PubChem: 7848866
- ChEBI: 31331
- LigandBox: D01804
- J-GLOBAL: J69.473H
